Glycine biosynthesis in Leptothrix cholodnii (strain ATCC 51168 / LMG 8142 / SP-6) (Leptothrix discophora (strain SP-6))

Class: Amino-acid biosynthesis

Sub-pathway: glycine from L-serine
Step 1 of 1: Serine hydroxymethyltransferase, gene glyA (Lcho_2927), UniProt B1XYE7, EC 2.1.2.1
  (6R)-5,10-methylene-5,6,7,8-tetrahydrofolate + glycine + H2O = (6S)-5,6,7,8-tetrahydrofolate + L-serine [RHEA:15481]
  Cofactors: pyridoxal 5'-phosphate
  Location: Cytoplasm
  Evidence for the pathway: by sequence model
